Curated lipid reactions of one Mus musculus enzyme (SwissLipids):

- 1,2-diacyl-sn-glycero-3-phospho-L-serine => 1,2-diacyl-sn-glycero-3-phospho-L-serine [RHEA:38664]
- Galactosyl ceramide (d18:1(4E)) => Galactosyl ceramide (d18:1(4E)) [RHEA:38900]
- 1,2-diacyl-sn-glycero-3-phosphocholine <= 1,2-diacyl-sn-glycero-3-phosphocholine [RHEA:38573]

Together, these records describe Ano9 (Anoctamin-9, P86044), Mus musculus.